A KEGG ortholog group

## Pathways
  Lysosome (map04142)
  Apoptosis (map04210)

## Functional classification
  KEGG Orthology (KO) > Brite Hierarchies > Protein families: metabolism > Peptidases and inhibitors
  Enzymes > 3. Hydrolases > 3.4  Acting on peptide bonds (peptidases) > 3.4.18  Cysteine-type carboxypeptidases > 3.4.18.1  this ortholog
  Peptidases and inhibitors > Cysteine peptidases > Family C1: papain family

Name of this ortholog: cathepsin X
KEGG ortholog K08568
Symbol: CTSZ
EC: 3.4.18.1

## Genes in model organisms
  Homo sapiens (human): CTSZ
  Mus musculus (house mouse): Ctsz
  Caenorhabditis elegans (nematode): cpz-1, cpz-2
  Rattus norvegicus (rat): Ctsz
  Danio rerio (zebrafish): LOC100333521, ctsz

## References
  Nagler DK et al. Human cathepsin X: A cysteine protease with unique carboxypeptidase activity. Biochemistry 38:12648-54 (1999) doi:10.1021/bi991371z
  Nagler DK and Menard R. Human cathepsin X: a novel cysteine protease of the papain family with a very short proregion and unique insertions. FEBS Lett 434:135-9 (1998) PMID:9738465
